MNXR156775: Exchange of GluArgLeu

Reaction: Glutaminyl-Arginyl-Leucine [side 1] = Glutaminyl-Arginyl-Leucine [side 2]
Mass and charge balanced. Transport between compartments.
Compounds:
- Glutaminyl-Arginyl-Leucine (MNXM744713; biggM:gluargleu), C17H32N6O6, charge 0, SMILES CC(C)C[C@@H](NC(=O)[C@H](CCCNC(N)=[NH2+])NC(=O)[C@H](N)CCC(=O)[O-])C(=O)O

The same reaction in each source database:
- BiGG EX_gluargleu_e (Exchange of GluArgLeu): Glutaminyl-Arginyl-Leucine [model boundary] = Glutaminyl-Arginyl-Leucine [extracellular]
